The Allergen Asp F2-like Protein (Asp F2) Family (TC 8.A.190)
============================================================

Transporter Classification Database family. Class 8: Accessory Factors Involved in Transport; subclass 8.A: Auxiliary transport proteins. 4 transport systems.

8.A.190.1.1  VdASP F2 protein of 297 aas and 1 N-terminal TMS. See family description and Guo et al. 2022 for details.
Example: ASP F2 of Verticillium dahliae (Verticillium wilt)
Protein: Q6QUX8 - Allergen Asp f2-like protein - Verticillium dahliae (Verticillium wilt)

8.A.190.1.2  Metalloprotease of 356 aas and one N-terminal TMS.
Example: Metaloprotease of Heliocybe sulcata
Substrates: protein
Protein: TFK52058.1 - Metalloprotease - Heliocybe sulcata

8.A.190.1.3  Uncharacterized protein of 280 aas and one N-terminal TMS.
Example: UP of Meira miltonrushii
Protein: XP_025358723.1 - uncharacterized protein FA14DRAFT_177696 - Meira miltonrushii - 1 TMS

8.A.190.1.4  Zinc- and pH-regulated surface protein of 223 aas and one N-terminal TMS.
Example: Surface protein of Saccharomyces pastorianus
Protein: QID84842.1 - zinc- and pH-regulated surface protein - Saccharomyces pastorianus - 1 TMS